Organism: Homo sapiens
Source: Surfaceome, subclasses

Members (4):
- KCNA3, KCNG4, KCNS1, KCNV2

Category: Channels;Potassium_channels;Voltage_gated_ion_channels